Enzyme: nitric-oxide synthase (flavodoxin)
EC 1.14.14.47
Class: Oxidoreductases > Acting on paired donors, with incorporation or reduction of molecular oxygen > With reduced flavin or flavoprotein as one donor, and incorporation of one atom of oxygen into the other donor
Systematic name: L-arginine,reduced-flavodoxin:oxygen oxidoreductase (nitric-oxide-forming)
Also called: nitric oxide synthetase (ambiguous); NO synthase (ambiguous)

[Reaction]
- 2 L-arginine + 3 reduced flavodoxin + 4 O2 = 2 L-citrulline + 2 nitric oxide + 3 oxidized flavodoxin + 4 H2O (overall reaction)
- (1a) 2 L-arginine + 2 reduced flavodoxin + 2 O2 = 2 Nomega-hydroxy-L-arginine + 2 oxidized flavodoxin + 2 H2O
- (1b) 2 Nomega-hydroxy-L-arginine + reduced flavodoxin + 2 O2 = 2 L-citrulline + 2 nitric oxide + oxidized flavodoxin + 2 H2O

[Reactions in KEGG]
- 2 L-Arginine + 3 Reduced flavodoxin + 4 Oxygen <=> 2 L-Citrulline + 2 Nitric oxide + 3 Oxidized flavodoxin + 4 H2O (R11711)
- 2 L-Arginine + 2 Reduced flavodoxin + 2 Oxygen <=> 2 N(omega)-Hydroxyarginine + 2 Oxidized flavodoxin + 2 H2O (R11712)
- 2 N(omega)-Hydroxyarginine + Reduced flavodoxin + 2 Oxygen <=> 2 L-Citrulline + 2 Nitric oxide + Oxidized flavodoxin + 2 H2O (R11713)

[Substrates]
- L-arginine; reduced flavodoxin; O2; Nomega-hydroxy-L-arginine

[Products]
- L-citrulline; nitric oxide; oxidized flavodoxin; H2O; Nomega-hydroxy-L-arginine

[Pathways]
- Arginine biosynthesis (map00220)
- Arginine and proline metabolism (map00330)
- Metabolic pathways (map01100)

[Comment]
- Binds heme (iron protoporphyrin IX) and tetrahydrobiopterin. The enzyme, found in bacteria and archaea, consist of only an oxygenase domain and functions together with bacterial ferredoxins or flavodoxins. The orthologous enzymes from plants and animals also contain a reductase domain and use only NADPH as the electron donor (cf. EC 1.14.13.39).

[Orthologs]
- nitric-oxide synthase, bacterial (nos, K00491)

[History]
- EC 1.14.14.47 created 2012 as EC 1.14.13.165, transferred 2017 to EC 1.14.14.47

[References]
- Pant K et al. Structure of a nitric oxide synthase heme protein from Bacillus subtilis. Biochemistry 41:11071-9 (2002) PMID:12220171
- Adak S et al. Direct evidence for nitric oxide production by a nitric-oxide synthase-like protein from Bacillus subtilis. J Biol Chem 277:16167-71 (2002) PMID:11856757
- Wang ZQ et al. Bacterial flavodoxins support nitric oxide production by Bacillus subtilis nitric-oxide synthase. J Biol Chem 282:2196-202 (2007) PMID:17127770
- Agapie T et al. NO formation by a catalytically self-sufficient bacterial nitric oxide synthase from Sorangium cellulosum. Proc Natl Acad Sci U S A 106:16221-6 (2009) PMID:19805284
- Holden JK et al. Identification of redox partners and development of a novel chimeric bacterial nitric oxide synthase for structure activity analyses. J Biol Chem 289:29437-45 (2014) PMID:25194416
